# Cyp3a13, cytochrome P450, family 3, subfamily a, polypeptide 13 (Mus musculus)

Lipid-related gene in the LIPID MAPS Proteome Database (LMP002608). Gene ID 13113. UniProt Q3UW87.

Synonyms: IIIAm2
Map Location: 5 G2 5 76.89 cM
Similarity: Belongs to the cytochrome P450 family.
GO function: heme binding (IEA); iron ion binding (IEA); oxidoreductase activity, acting on paired donors, with incorporation or reduction of molecular oxygen, reduced flavin or flavoprotein as one donor, and incorporation of one atom of oxygen (IEA)
GO process: alkaloid catabolic process (IEA); drug catabolic process (IEA); oxidative demethylation (IEA); positive regulation of gene expression (IMP)
Domains: Cytochrome P450; Cytochrome P450, conserved site; Cytochrome P450, E-class, CYP3A; Cytochrome P450, E-class, group II